# Butoconazole Drug Metabolism (SMP0130830, PW132498)

Organism: Homo sapiens
Category: Metabolite Pathway / Metabolic

## Proteins
Solute carrier organic anion transporter family member 1B1 (SLCO1B1, Q9Y6L6)

## Compounds and other labels in the diagram
Butoconazole; Liver

## Summary
Butoconazole is a drug that is not metabolized by the human body as determined by current research and biotransformer analysis. Butoconazole passes through the liver and is then excreted from the body mainly through the kidney.

## References
PMID 29126136, PMID 10358072, PMID 10601278, PMID 10644574